VPS52: innate immunity interactions
Curated in InnateDB. Organism: Homo sapiens.

VPS52 interacts with AAMP (physical association). two hybrid, PMID 25416956